Xenobiotic detoxification enabled by MacAB-TolC complex (E.coli)
GO-CAM causal activity model. Organism: Escherichia coli K-12.

Activities:
1. efflux transmembrane transporter activity, enabled by MacAB-TolC complex (made of MacA (located in extrinsic component of membrane), MacB (located in plasma membrane), TolC (located in outer membrane)) [direct assay, mutant phenotype: PMID 25257218, PMID 29109272, PMID 40083904, PMID 40461577]
   macrolide antibiotic + protoporphyrin => macrolide antibiotic (located in extracellular region) + protoporphyrin (located in extracellular region) [PMID 25257218, PMID 40083904, PMID 40461577]
   occurs in: cell envelope [PMID 40083904, PMID 40461577]
   part of: export across cell outer membrane [PMID 29109272, PMID 40083904, PMID 40461577]

Gene products: MacA, MacB, TolC